Coenzyme A biosynthesis in Prosthecochloris aestuarii (strain DSM 271 / SK 413)

Class: Cofactor biosynthesis

Sub-pathway: CoA from (R)-pantothenate
Step 4 of 5: Phosphopantetheine adenylyltransferase, gene coaD (Paes_1371), UniProt B4S8K5, EC 2.7.7.3
  (R)-4'-phosphopantetheine + ATP + H(+) = 3'-dephospho-CoA + diphosphate [RHEA:19801]
  Cofactors: Mg(2+)
  Location: Cytoplasm
  Evidence for the pathway: by sequence model
